Antivenins
Rattus norvegicus, Comparative Toxicogenomics Database, MeSH D000997

Interactions in context:
- [Antivenins co-treated with varespladib] inhibits the reaction [micrurus venom results in increased expression of GPT protein] (PMID 34774704)

Effects on cell and tissue processes:
- [varespladib co-treated with Antivenins] inhibits the reaction [micrurus venom results in decreased blood coagulation], in Blood (PMID 34774704)
- [Antivenins co-treated with varespladib] inhibits the reaction [[micrurus venom affects creatinine metabolic process] which results in increased abundance of Creatinine], in Serum (PMID 34774704)
- Antivenins inhibits the reaction [[micrurus venom affects creatinine metabolic process] which results in increased abundance of Creatinine], in Serum (PMID 34774704)
- [Antivenins co-treated with varespladib] inhibits the reaction [micrurus venom affects leukocyte homeostasis], in Blood (PMID 34774704)
- Antivenins inhibits the reaction [micrurus venom affects leukocyte homeostasis], in Blood (PMID 34774704)
- Antivenins inhibits the reaction [micrurus venom affects lymphocyte homeostasis], in Blood (PMID 34774704)
- varespladib promotes the reaction [Antivenins inhibits the reaction [micrurus venom affects lymphocyte homeostasis]], in Blood (PMID 34774704)
- [Antivenins co-treated with varespladib] inhibits the reaction [micrurus venom affects neutrophil homeostasis], in Blood (PMID 34774704)
- Antivenins inhibits the reaction [micrurus venom affects neutrophil homeostasis], in Blood (PMID 34774704)
- Antivenins inhibits the reaction [micrurus venom affects regulation of circulating fibrinogen levels], in Blood (PMID 34774704)
- varespladib promotes the reaction [Antivenins inhibits the reaction [micrurus venom affects regulation of circulating fibrinogen levels]], in Blood (PMID 34774704)
